EC 3.1.4.4: phospholipase D (BRENDA) (part 17 of 23)

Post-translational modification:
- glycoprotein; Rattus norvegicus, Daucus carota [Min 1998, Sharma 2001]
- glycoprotein (sequence contains one potential N-glycosylation site); Arabidopsis thaliana [Rahier 2016]
- phosphoprotein (PLD1, regulated by protein kinase alpha, beta, gamma, activation in vitro does not require phosphorylation, but tyrosine phosphorylation occurs in vivo, overview); Mammalia [Exton 2000]
- phosphoprotein (phorbol 12-myristate 13-acetate induces PLD2 activation via the involvement of protein kinase Calpha. PLD2 becomes phosphorylated on both Ser and Thr residues. Interaction rather than phosphorylation underscores the activation of PLD2 by protein kinase Calpha in vivo. Phosphorylation may contribute to the inactivation of the enzyme); Chlorocebus aethiops [Chen 2004]
- phosphoprotein (the C2 domain is phosphorylated. The binding towards phosphoinositides is reduced with increasing degree of phosphorylation); Solanum lycopersicum [Tiwari 2011]
- phosphoprotein (the enzymatic activity of phospholipase D2, PLD2, is regulated by phosphorylation-dephosphorylation with existence of activator and inhibitory sites, overview. Epidermal growth factor receptor, i.e. EGFR, JAK3, and Src with JAK3 phosphorylate an inhibitory Y296, an activator Y415, and an ambivalent Y511 site, respectively); Mus musculus [Henkels 2010]

Variants:
- Atpldalpha 1 and AtPLDdelta single and double knock-out mutants exhibit enhanced sensitivity to high salinity stress in a plate assay. Both PLDs are activated upon dehydration and the knock-out mutants are hypersensitive to hyperosmotic stress, displaying strongly reduced growth; Arabidopsis thaliana [Bargmann 2009b]
- Nicotiana tabacum transgenic plants, overexpressing Arabidopsis thaliana isozyme PLDalpha1, display more susceptibility to drought than control plants, drought also induces an increase in PLDa1 activity. High level of PLDalpha1 activity is correlated to membrane degradation in late stages of drought, as demonstrated by ionic leakage and lipid peroxidation. Recombinant PLD2 promotes stomatal closure at earlier stages, but disrupts membranes in prolonged drought stress, phenotype, overview; Arabidopsis thaliana [Hong 2008b]
- PLD activity during the wounding response is restricted to the ruptured cells using 32P-labelled phospholipid analyses of Arabidopsis pld knock-out mutants and PLD-silenced tomato cell-suspension cultures. plda1 knock-out lines have reduced wounding-induced phosphatidic acid production, and the remainder is completely eliminated in a plda1/d double knock-out line; Arabidopsis thaliana [Bargmann 2009a]
- PLD1 knockdown in Jurkat cells, silencing PLD1 but not PLD2 expression with shRNA inhibits plasma membrane localization of GFP-Rap1; Homo sapiens [Mor 2009]
- PLD1 silencing by siRNA in HT-29 cells affects formyl peptide receptor, FPRL1 and FPRL2, activity, overview; Homo sapiens [Brandenburg 2009]
- PLD1/2 double knockdown reduces surface-induced effects, i.e. the increase of PLD mRNA and activity, osteocalcin and osteoprotegerin, and protein kinase C and alkaline phosphatase specific activities, as well as the decrease of cell number, overview. shRNAs for human PLD1 and PLD2 are used to silence MG63 cells. Wild-type and PLD1 or PLD1/2 silenced cells are cultured on smooth-pretreatment surfaces. PLD is required for the differentiation of osteoblast-like MG63 cells on machined and grit-blasted titanium surfaces, role of PLD in osteoblast response to titanium surface microstructure. PLD silencing affects osteoblast differentiation, inhibition of PLD reduces the effects of surface microstructure/energy on protein kinase C, suggesting that PLD mediates the stimulatory effect of microstructured/high-energy surfaces via PKC-dependent signaling, phenotypes, detailed overview; Homo sapiens [Fang 2010]
- PLD2 silencing by siRNA in HT-29 cells affects formyl peptide receptor, FPRL1 and FPRL2, activity, overview; Homo sapiens [Brandenburg 2009]
- PLDalpha3-knockout plants are less tolerant to salt stress than wild-type plants. In addition, under water deficit conditions, PLDalpha3-KO plants flower later, whereas PLDalpha3-overexpressing plants flower earlier than wild-type plants. PLDalpha3-KO seeds and seedlings are less sensitive to glucose, whereas overexpression of PLDalpha3 enhances glucose sensitivity compared to the wild-type; Arabidopsis thaliana [Hong 2008c]
- addition of PLD from Streptomyces chromofocus of exogenous PtdOH causes the normally semiround Hamster IIC9 fibroblasts to become more elongated in shape. Moreover, the PLD and PtdOH-induced change in cell morphology is driven by the formation of actin stress fibres; Streptomyces chromofuscus [Rudge 2009]
- antisense-mediated knockdown of tobacco pollen PLDs results in inhibition of pollen tube growth; Nicotiana tabacum [Pleskot 2010]
- by PLD RNAi experiments it is shown that PLD activity is required for integrin-mediated cell spreading. RNAi targeting PLD1 or PLD2, or both isoforms reduces integrin-mediated phosphatidic acid. In correlation with phosphatidic acid generation, PLD knockdown reduces cell spreading which is restored by direct phosphatidic acid treatment; Homo sapiens [Chae 2008]
- construction of GST fusion proteins containing parts of the enzyme, identification of a phosphatidylinositol-binding region, deletion of this region abolishes enzyme activity; Arabidopsis thaliana [Zheng 2002]
- construction of OsPLDalpha1 knockdown cell by RNA interference methods; Oryza sativa [Shen 2011]
- construction of OsPLDbeta1-knockdown plants, that show the accumulation of reactive oxygen species in the absence of pathogen infection, knockdown of OsPLDbeta1 results in the up-/down-regulation of more than 1400 genes, including the induction of defense-related genes such as pathogenesis-related protein genes and WRKY/ERF family transcription factor genes, leading to e.g. hypersensitive response-like cell death and phytoalexin production, or upregulation of defense-related genes and transcriptions factors, quantitative RT-PCR analysis, phenotype, overview; Oryza sativa [Yamaguchi 2009]
- construction of a partially deleted pld mutant DELTApldt strain, shows reduced virulence in guinea pigs compared to the wild-type strain, phenotype of infection at high and low doses of wild-type and mutant rickettsiae, overview. Inoculation with the DELTApld mutant at low doses confers effective immune protection against the virulent strain in the guinea pig model; Rickettsia prowazekii [Driskell 2009]
- construction of a pldB disruption mutant by nucleotide replacement; Dictyostelium discoideum [Ray 2011]
- construction of chimeras between TH-2PLD and PLD from a distict Streptomyces sp.; Streptomyces septatus [Uesugi 2005]
- creation of 35 enzyme variants bearing mutations in the two HKD motifs, the C-terminus, or the eight cysteine resiudes. Analysis of transphosphatidylation activity and hydrolytic activity of mutants. All positions tested prove to be very sensitive towards amino acid exchanges with respect to hydrolytic activity in the absence of glycerol as well as to the ratio of hydrolytic and transphosphatidylation activities in the presence of glycerol; Brassica oleracea [Lerchner 2006]
- deletion of pleckstrin homology domain, disruption of normal cellular localization, loss of enzyme activity; Homo sapiens [Hodgkin 2000]
- deletion of the phox homology domain in isoforms PLD1 or PLD2 results in reduction in activation of GTPase, mutants are unable to increase endocytosis of epidermal growth factor receptor. Silencing of enzymes expression retard endocytosis of epidermal growth factor; Homo sapiens [Lee 2006]
- depletion of both PLD1 and PLD2 isoenzymes using shRNA reduces the velocity of the migration, but depletion of PLD2 inhibits motility more severly than that of PLD1; Rattus norvegicus [Nagasaki 2008]
- depletion of enzyme by siRNA in macrophages results in significant inhibition of phagocyte adhesion and is accompanied by reductions in total cellular F-actin; Homo sapiens [Iyer 2006]
- disruption of isoforms PLDzeta2 and PLDzeta1 function results in a smaller decrease in phosphatidylcholine and a smaller increase in digalactosyldiacylglycerol in phosphorus-starved roots; Arabidopsis thaliana [Li 2006]
- dominant negative PLD1 inhibits glucose-induced Beta2 expression, and glucose-induced insulin secretion is blocked by treatment with 1-butanol or PLD1-siRNA; Homo sapiens [Ma 2010]
- enzyme is required for cellularization, i.e. A form of cytokinesis in which polarized membrane extension proceeds in part through incorporation of new membrane via fusion of apically-translocated Golgi-derived vesicles. Loss of enzyme activity frequently leads to early embryonic developmental arrest. Chronic enzyme deficiency causes abnormal Golgi structure and secretory vesicle trafficking; Drosophila melanogaster [LaLonde 2006]
- enzyme suppressed ecotype, mechanical wounding of leaves results in significantly less hydrolysis of phosphatidylcholine than in wild type, phospholipid acyl composition in wild type and enzyme-suppressed mutants; Arabidopsis thaliana [Zien 2001]
- enzyme-deficient mutant shows proliferation of membranes inside the vacuole; Arabidopsis thaliana [Yamaryo 2008]
- expression and characterization of putative C2 domains and structural features; Arabidopsis thaliana [Zheng 2000]
- expression of PLD37/18 in Escherichia coli. PLD37 is the N-terminal fragment which contains the active site. PLD18 is the C-terminal fragment which is likely to play a regulatory role. The proteolytically clipped PLD37/18 is more active than the intact enzyme, but is no longer subject to product activation; Streptomyces chromofuscus [Yang 2004]
- expression of wild-type and catalytically inactive enzyme isoforms in HeLa-MAGI cells enhances and inhibits the LTR activation, respectively, without altering Tat expression. Wild-type and inactive enzyme isoforms also respectively potentiate and inhibit HIV-1BAL replication in MAGI cells; Homo sapiens [Paruch 2007]
- gene pldzeta2 mutations significantly retard or disturb root hydrotropic responses, but cause no morphological abnormality, inhibitory effect of abscisic acid on gravitropism is affected in pldf2 mutant roots. Construction of transgenic Arabidopsis thaliana plants expressing the isozyme via transfection by Agrobacterium tumefaciens LBA4404; Arabidopsis thaliana [Taniguchi 2010]
- gene silencing reveals that this PLD is indeed involved in the salt-induced phosphatidic acid production, but not exclusively. Genetically modified tomato plants with reduced LePLDalpha 1 protein levels do not reveal altered salt tolerance; Solanum lycopersicum [Bargmann 2009b]
- generation of an Acinetobacter baumannii strain 98-37-09 transposon mutant library using the EZ-Tn5 R6Kori/KAN-2 Tnp transposome system, construction of the ACJ2, A1S_2989 mutant. Disruption of phospholipase D causes a reduction in the organism's ability to thrive in serum, a deficiency in epithelial cell invasion, and diminished pathogenesis in a murine model of pneumonia; Acinetobacter baumannii [Jacobs 2010]
- generation of mosaic pld1 deficient embryos, that show partial suppression of intersegmental vessel defects in the segments containing transplanted wild-type somitic and notochord cells, or notochord cells alone. 1-Butanol treatment phenocopies the ISV defects of pld1 morphants, overview. The early chordamesoderm marker shh is normally downregulated in pld1 morphants or 1-butanol treated embryos, ths notochord differentiation is not affected when Pld1 function is disrupted. No changes in VEGF and semaphorins 3a1 expressions; Danio rerio [Zeng 2009]
- grape berries are pretreated at 8°C for 3 h and then transferred to 45°C for heat stress. Compared with the control without low temperature pretreatment, membrane permeability and malondialdehyde contents are reduced and the expression of HSP73 increases in the low temperature-pretreated berries under heat stress. During low temperature acclimation, PLD, salicylic acid and HSP73 are activated. The expression of HSP73 and the accumulation of free salicylic acid induced by low temperature can be inhibited by PLD activity inhibitor; Vitis vinifera [Wan 2008]
- high-yield phosphatidylserine production via yeast surface display of the enzyme in Pichia pastoris strain GS115/pKFS-pldh. Thermostability, acid stability and organic solvent tolerance of the dPLD are significantly enhanced compared with the secreted wild-type enzyme from Streptomyces chromofuscus; Streptomyces chromofuscus [Liu 2014]
- in Drosophila, the absence of PLD is lethal by preventing embryonic cellularization and causes abnormal Golgi apparatus structure and vesicle trafficking; Drosophila melanogaster [Riebeling 2008]
- increased thermostability of mutant enzymes, especially those with D40H/T291Y mutation, compared to the wild-type enzyme, molecular dynamics analysis and molecular dynamics simulation, overview; Streptomyces antibioticus [Damnjanovic 2012]
- induction of apoptosis by co-treatment using tumor necrosis factor alpha and cycloheximide induces enzyme activity after 1 h whereas both enzyme activity and isoform PLD1 protein are strongly decreased after 24 h. Tumor necrosis factor alpha/cycloheximide-induced cell death is significantly lowered in cells overexpressing isoform PLD1 or by exogenous bacterial enzyme. Cells depleted in enzyme proteins by siRNA treatment exhibit higher susceptibility to apoptosis; Homo sapiens [Birbes 2006]
- interleukin-2 production evoked by PMA/ionomycin stimulation or CD3/CD28 engagement is enhanced in the two T-cell lines overexpressing PLD2; Mus musculus [Hamdi 2008]
- interleukin-2 production evoked by PMA/ionomycin stimulation or CD3/CD28 engagement is enhanced in the two T-cell lines overexpressing PLD2. hPLD2 overexpression results in an increase of ERK1/2 phosphorylation by about 50% within 60 min; Homo sapiens [Hamdi 2008]
- isolation of mutants with higher activities, higher thermostability and tolerance against organic solvents, and with improved selectivity of the transphosphatidylation activity; Streptomyces septatus [Uesugi 2007]
- isozyme PLDdelta-KO cells exhibit a higher rate of H2O2-induced cell death than the wild-type. Unlike PLDalpha1-KO plants, PLDdelta-KO plants are still able to produce the normal levels of reactive oxygen species in response to stresses, such as abscisic acid and freezing. The stomata in epidermal peels from PLDalpha1-deficient Arabidopsis thaliana plants fail to close in response to abscisic acid, whereas external supply of phosphatidic acid, the lipid product of PLD, promotes the stomatal closure in wild-type and PLDalpha1-deficient Arabidopsis thaliana plants. PLDalpha3-KO plants accumulate a similar level of abscisic acid as the wild-type, but display higher levels of abscisic acid response gene expression. The root growth of PLDalpha3-KO seedlings is also more inhibited by abscisic acid treatment than wild-type; Arabidopsis thaliana [Hong 2009a]
- knockdown of isozyme PLD2 by two independent shRNAs has no effect on Rheb activation of S6K1; Homo sapiens [Sun 2008]
- knockout and overexpression of PLDalpha3 alter plant response to salinity and water deficit. Alterations of PLDalpha3 result in changes in phosphatidic acid level and membrane lipid composition. PLDalpha3-knockout plants display increased sensitivities to salinity and water deficiency and also tend to induce abscisic acid-responsive genes more readily than wild-type plants, whereas PLDalpha3-overexpressed plants have decreased sensitivities. PLDalpha3-knockout plants flower later than wild-type plants in slightly dry conditions, whereas PLDalpha3-overexpressed plants flower earlier; Arabidopsis thaliana [Hong 2008a]
- knockout of PLDepsilon decreases root growth and biomass accumulation, whereas overexpression of PLDepsilon enhances root growth and biomass accumulation. Increased expression of PLDepsilon also promotes root hair elongation and primary root growth under severe nitrogen deprivation. Growth phenotypes of PLDepsilon mutant seedlings under different conditions, detailed overview; Arabidopsis thaliana [Hong 2009b]
- overexpression of enzyme isozymes in SNU 4784 cancer cell results in inhibition of taxotere-induced apoptotic cell death, accompanied by up-regulated expression of Bcl-2 and inhibited taxotere-induced activation of procaspase 3. Selective inhibition of phospholipase by specific siRNa leads to exacerbation of taxotere-induced apoptosis; Homo sapiens [Cho 2007]
- overexpression of isoform PLD1, but not PLD2, results in increased procollagen I production in dermal fibroblast. Reduction of isoform PLD1 expression by siRNA is accompanied by diminution of procollagen biosynthesis and also ribosomal S6 kinase 1 phosphorylation; Homo sapiens [Ohguchi 2006]
- overexpression of isoforms PLD1 and PLD2, but not their inactive mutants, stimulates Co2+-induced COX-2 expression and prostaglandin E2 production. PLD1 enhances COX-2 expression by Co2+ via reactive oxygen species, p38 MAK kinase, PKC-delta, and PKA, but not ERK, whereas PLD2 enhances Co2+-induced COX-2 expression via reactive oxygen species and p38 MAP kinase, but not PKC-delta, PKA and ERK; Homo sapiens [Ahn 2006]
- overexpression of phospholipase D enhances matrix metalloproteinase-2 expression and glioma cell invasion via protein kinase C and protein kinase A/NF-kappaB/Sp1-mediated signaling pathways; Homo sapiens [Park 2009]
- overexpression of phospholipase D isozymes, leads to downregulation of protein kinase CKII activity via proteasome-dependent CKIIbeta degradation in NIH3T3 cells. Co-localization of CKIIbeta and PLD isozymes in NIH3T3 cells; Mus musculus [Yoon 2009]
- protein engineering to create enzyme variants that can synthesize phosphatidylinositol from phosphatidylcholine and myo-inositol by transphosphatidylation by site-directed saturation mutagenesis at positions suspected to be involved in substrate recognition, namely Trp187, Tyr191 and Tyr385, high-throughput screening. Three variants (187D/191Y/385R, 187A/191Y/385R and 187M/191Y/385R) selectively produced 1(3)-phosphatidylinositol over the other phosphatidylinositol isomers; Streptomyces antibioticus [Damnjanovic 2013]
- reduction of endogenous PLD1 expression using RNAi markedly inhibits the secretion of von Willebrand factor from histamine-stimulated HUVECs. PLD2 knockdown on the other hand shows no effect; Homo sapiens [Disse 2009]
- reduction of endogenous PLD2 shows no effect towards the secretion of von Willebrand factor from histamine-stimulated HUVECs; Homo sapiens [Disse 2009]
- sec14 mutant, enzyme activity is elevated by 40% at restrictive temperature; Saccharomyces cerevisiae [Tang 2002]
- siRNA-mediated reduction of endogenous PLD2 expression results in a nearly complete inhibition of the opioid-induced H2O2 production in Rattus norvegicus mu-opioid receptor MOPr-expressing HEK293 cells, while in control cells it has no effect on [D-Ala2,Me Phe4,Glyol5]enkephalin and beta-endorphin effects on the DCFDA fluorescence; Homo sapiens [Koch 2009]
- silencing of isoform PLD1 by siRNA leads to an abolishment of basal chemokinesis of HL-60 cells that cannot be rescued with chemoattractants ENA-78, FMLP, and IL-8. Transient overexpression of PLD1 increases both chemokinesis and chemotaxis toward IL-8 and FMLP but not toward ENA-78. Chemokinesis is not mediated by the enzymatic activity of PLD1, but the chemotactic response is; Homo sapiens [Lehman 2006]
- silencing of isoform PLD2 by siRNA leads to cell migration arrest, whereas ENA-78 selectively increases endogenous PLD2 activity and chemotaxis of HL-60 cells overexpressing enzyme; Homo sapiens [Lehman 2006]
- targeted mutations in the GG/GS motifs reveal its influence on both enzymatic activity and stability, a remarkable, 9-27 fold enhancement in transphosphatidylation activity is observed in the mutants; Streptomyces cinnamoneus [Damnjanovic 2013]
- the 187H/191Y/385R mutant generates 1-phosphatidylinositol more than 3-phosphatidylinositol, whereas 187T/191Y/385R generates 1-phosphatidylinositol less than 3-phosphatidylinositol; Streptomyces antibioticus [Masayama 2009]
- the inhibition of EGF-induced macropinocytosis caused either by PLD1 or PLD2 knockdown is rescued by the co-expression of the respective wild-type PLD isoforms, whereas the expression of a lipase inactive mutant, lipase-negative (LN)-PLD1 or LN-PLD2, does not restore macropinocytotic activity; Rattus norvegicus [Haga 2009]
- the phosphatidylcholine-hydrolyzing activity of the mutant PLD 187F/191R/385Y is much lower than that of the wild-type enzyme, the mutant enzyme is able to transphosphatidylate various cyclohexanols with a preference for bulkier compounds; Streptomyces antibioticus [Masayama 2008]
- transfection of PLD1, PLD2, and their dominant negative forms into Raw 264.7 cells, only PLD2 overexpression, but not that of PLD1, increases NO synthesis and iNOS expression. LPS-induced NO synthesis and iNOS expression are blocked by PLD2 siRNA, suggesting that LPS upregulates NO synthesis through PLD2. Knockdown of PLD2 with siRNA also decreases phosphorylation of S6K1, p42/44 MAPK and STAT3 induced by LPS; Mus musculus [Park 2010]
- truncation of C-terminal 530 bp, no enzymic activtiy probably due o misfolding; Streptomyces chromofuscus [Yang 2003]
- using antisense oligonucleotides to PLD1 and PLD2, respectively, it is shown that TNFalpha stimulates PLD1 and not PLD2. Furthermore, it is shown that PLD1 is required for the activation of sphingosine kinase and cytosolic calcium signals and for NFkappaB and ERK1/2 activation. PLD1 is required for TNF-alpha-induced production of several important cytokines, such as IL-1beta, IL-5, IL-6, and IL-13, in human monocytes; Homo sapiens [Sethu 2008]
- using antisense oligonucleotides to PLD1 and PLD2, respectively, it is shown that TNFalpha stimulates PLD1 and not PLD2. Furthermore, it is shown that PLD1, and not PLD2, is required for the activation of sphingosine kinase and cytosolic calcium signals and for NFkappaB and ERK1/2 activation; Homo sapiens [Sethu 2008]
- 367stop (complete loss of activity); Rattus norvegicus [Wang 2006]
- 377stop (complete loss of activity); Rattus norvegicus [Wang 2006]
- 387stop (activity comparable to wild-type); Rattus norvegicus [Wang 2006]
- A349E/E352Q (strong suppression of hydrolysis and an increase in the transphosphatidylation activity); Papaver somniferum [Lerchner 2005]

References:
[Min 1998] Min, D.S.; Park, S.K.; Exton, J.H. Characterization of a rat brain phospholipase D isozyme (1998), J. Biol. Chem., 273, 7044-7051.
[Exton 2000] Exton, J.H. Phospholipase D (2000), Ann. N. Y. Acad. Sci., 905, 61-68.
[Zheng 2002] Zheng, L.; Shan, J.; Krishnamoorthi, R.; Wang, X. Activation of plant phospholipase Dbeta by phosphatidylinositol 4,5-bisphosphate: Characterization of binding site and mode of action (2002), Biochemistry, 41, 4546-4553.
[Zien 2001] Zien, C.A.; Wang, C.; Wang, X.; Welti, R. In vivo substrates and the contribution of the common phospholipase D, PLDa, to wound-induced metabolism of lipids in Arabidopsis (2001), Biochim. Biophys. Acta, 1530, 236-248.
[Hodgkin 2000] Hodgkin, M.N.; Masson, M.R.; Powner, D.; Saqib, K.M.; Ponting, C.P.; Wakelam, M.J.O. Phospholipase D regulation and localization is dependent upon a phosphatidylinositol 4,5-bisphosphate-specific PH domain (2000), Curr. Biol., 10, 43-46.
[Tang 2002] Tang, X.; Waksman, M.; Ely, Y.; Liscovitch, M. Characterization and regulation of yeast Ca2+-dependent phosphatidylethanolamine-phospholipase D activity (2002), Eur. J. Biochem., 269, 3821-3830.
[Zheng 2000] Zheng, L.; Krishnamoorthi, R.; Zolkiewski, M.; Wang, X. Distinct Ca2+ binding properties of novel C2 domains of plant phospholipase D.alpha. and b (2000), J. Biol. Chem., 275, 19700-19706.
[Sharma 2001] Sharma, S.; Gupta, M.N. Purification of phospholipase D from Dacus carota by three-phase partitioning and its characterization (2001), Protein Expr. Purif., 21, 310-316.
[Yang 2003] Yang, H.; Roberts, M.F. Phosphohydrolase and transphosphatidylation reactions of two Streptomyces phospholipase D enzymes: Covalent versus noncovalent catalysis (2003), Protein Sci., 12, 2087-2098.
[Chen 2004] Chen, J.S.; Exton, J.H. Regulation of phospholipase D2 activity by protein kinase Calpha (2004), J. Biol. Chem., 279, 22076-22083.
[Yang 2004] Yang, H.; Roberts, M.F. Expression and characterization of a heterodimer of Streptomyces chromofuscus phospholipase D (2004), Biochim. Biophys. Acta, 1703, 43-51.
[Lerchner 2005] Lerchner, A.; Mansfeld, J.; Schaeffner, I.; Schoeps, R.; Beer, H.K.; Ulbrich-Hofmann, R. Two highly homologous phospholipase D isoenzymes from Papaver somniferum L. with different transphosphatidylation potential (2005), Biochim. Biophys. Acta, 1737, 94-101.
[Ahn 2006] Ahn, B.H.; Min, G.; Bae, Y.S.; Min do, S. Phospholipase D is activated and phosphorylated by casein kinase-II in human U87 astroglioma cells (2006), Exp. Mol. Med., 38, 55-62.
[Uesugi 2005] Uesugi, Y.; Mori, K.; Arima, J.; Iwabuchi, M.; Hatanaka, T. Recognition of phospholipids in Streptomyces phospholipase D (2005), J. Biol. Chem., 280, 26143-26151.
[Ohguchi 2006] Ohguchi, K.; Banno, Y.; Akao, Y.; Nozawa, Y. Involvement of phospholipase D1 in collagen type I production of human dermal fibroblasts (2006), Biochem. Biophys. Res. Commun., 348, 1398-1402.
[Cho 2007] Cho, J.H.; Hong, S.K.; Kim, E.Y.; Park, S.Y.; Park, C.H.; Kim, J.M.; Kwon, O.J.; Kwon, S.J.; Lee, K.S.; Han, J.S. Overexpression of phospholipase D suppresses taxotere-induced cell death in stomach cancer cells (2007), Biochim. Biophys. Acta, 1783, 912-923.
[Lehman 2006] Lehman, N.; Di Fulvio, M.; McCray, N.; Campos, I.; Tabatabaian, F.; Gomez-Cambronero, J. Phagocyte cell migration is mediated by phospholipases PLD1 and PLD2 (2006), Blood, 108, 3564-3572.
[LaLonde 2006] LaLonde, M.; Janssens, H.; Yun, S.; Crosby, J.; Redina, O.; Olive, V.; Altshuller, Y.M.; Choi, S.Y.; Du, G.; Gergen, J.P.; Frohman, M.A. A role for phospholipase D in Drosophila embryonic cellularization (2006), BMC Dev. Biol., 6, 60.
[Paruch 2007] Paruch, S.; Heinis, M.; Lemay, J.; Hoeffel, G.; Maranon, C.; Hosmalin, A.; Perianin, A. CCR5 signaling through phospholipase D involves p44/42 MAP-kinases and promotes HIV-1 LTR-directed gene expression (2007), FASEB J., 21, 4038-4046.
[Birbes 2006] Birbes, H.; Zeiller, C.; Komati, H.; Nemoz, G.; Lagarde, M.; Prigent, A.F. Phospholipase D protects ECV304 cells against TNFalpha-induced apoptosis (2006), FEBS Lett., 580, 6224-6232.
[Yamaryo 2008] Yamaryo, Y.; Dubots, E.; Albrieux, C.; Baldan, B.; Block, M.A. Phosphate availability affects the tonoplast localization of PLDzeta2, an Arabidopsis thaliana phospholipase D (2008), FEBS Lett., 582, 685-690.
[Wang 2006] Wang, J.; Okamoto, Y.; Morishita, J.; Tsuboi, K.; Miyatake, A.; Ueda, N. Functional analysis of the purified anandamide-generating phospholipase D as a member of the metallo-beta-lactamase family (2006), J. Biol. Chem., 281, 12325-12335.
[Iyer 2006] Iyer, S.S.; Agrawal, R.S.; Thompson, C.R.; Thompson, S.; Barton, J.A.; Kusner, D.J. Phospholipase D1 regulates phagocyte adhesion (2006), J. Immunol., 176, 3686-3696.
[Lee 2006] Lee, C.S.; Kim, I.S.; Park, J.B.; Lee, M.N.; Lee, H.Y.; Suh, P.G.; Ryu, S.H. The phox homology domain of phospholipase D activates dynamin GTPase activity and accelerates EGFR endocytosis (2006), Nat. Cell Biol., 8, 477-484.
[Li 2006] Li, M.; Welti, R.; Wang, X. Quantitative profiling of Arabidopsis polar glycerolipids in response to phosphorus starvation. Roles of phospholipases D zeta1 and D zeta2 in phosphatidylcholine hydrolysis and digalactosyldiacylglycerol accumulation in phosphorus-starved plants (2006), Plant Physiol., 142, 750-761.
[Lerchner 2006] Lerchner, A.; Mansfeld, J.; Kuppe, K.; Ulbrich-Hofmann, R. Probing conserved amino acids in phospholipase D (Brassica oleracea var. capitata) for their importance in hydrolysis and transphosphatidylation activity (2006), Protein Eng. Des. Sel., 19, 443-452.
[Uesugi 2007] Uesugi, Y.; Arima, J.; Iwabuchi, M.; Hatanaka, T. C-terminal loop of Streptomyces phospholipase D has multiple functional roles (2007), Protein Sci., 16, 197-207.
[Disse 2009] Disse, J.; Vitale, N.; Bader, M.F.; Gerke, V. Phospholipase D1 is specifically required for regulated secretion of von Willebrand factor from endothelial cells (2009), Blood, 113, 973-980.
[Nagasaki 2008] Nagasaki, A.; Inotsume, K.; Kanada, M.; Uyeda, T.Q. Phospholipase D is essential for keratocyte-like migration of NBT-II cells (2008), Cell Struct. Funct., 33, 27-33.
[Masayama 2008] Masayama, A.; Takahashi, T.; Tsukada, K.; Nishikawa, S.; Takahashi, R.; Adachi, M.; Koga, K.; Suzuki, A.; Yamane, T.; Nakano, H.; Iwasaki, Y. Streptomyces phospholipase D mutants with altered substrate specificity capable of phosphatidylinositol synthesis (2008), ChemBioChem, 9, 974-981.
[Sethu 2008] Sethu, S.; Mendez-Corao, G.; Melendez, A.J. Phospholipase D1 plays a key role in TNF-alpha signaling (2008), J. Immunol., 180, 6027-6034.
[Chae 2008] Chae, Y.C.; Kim, J.H.; Kim, K.L.; Kim, H.W.; Lee, H.Y.; Heo, W.D.; Meyer, T.; Suh, P.G.; Ryu, S.H. Phospholipase D activity regulates integrin-mediated cell spreading and migration by inducing GTP-Rac translocation to the plasma membrane (2008), Mol. Biol. Cell, 19, 3111-3123.
[Hong 2008a] Hong, Y.; Pan, X.; Welti, R.; Wang, X. Phospholipase Dalpha3 is involved in the hyperosmotic response in Arabidopsis (2008), Plant Cell, 20, 803-816.
[Bargmann 2009a] Bargmann, B.O.; Laxalt, A.M.; Riet, B.; Testerink, C.; Merquiol, E.; Mosblech, A.; Reyes, A.L.; Pieterse, C.M.; Haring, M.A.; Heilmann, I.; Bartels, D.; Munnik, T. Reassessing the role of phospholipase D in the Arabidopsis wounding response (2009), Plant Cell Environ., 32, 837-850.
[Bargmann 2009b] Bargmann, B.O.; Laxalt, A.M.; ter Riet, B.; van Schooten, B.; Merquiol, E.; Testerink, C.; Haring, M.A.; Bartels, D.; Munnik, T. Multiple PLDs required for high salinity and water deficit tolerance in plants (2009), Plant Cell Physiol., 50, 78-89.
[Wan 2008] Wan, S.B.; Tian, L.; Tian, R.R.; Pan, Q.H.; Zhan, J.C.; Wen, P.F.; Chen, J.Y.; Zhang, P.; Wang, W.; Huang, W.D. Involvement of phospholipase D in the low temperature acclimation-induced thermotolerance in grape berry (2008), Plant Physiol. Biochem., 47, 504-510.
[Masayama 2009] Masayama, A.; Tsukada, K.; Ikeda, C.; Nakano, H.; Iwasaki, Y. Isolation of phospholipase D mutants having phosphatidylinositol-synthesizing activity with positional specificity on myo-inositol (2009), ChemBioChem, 10, 559-564.
[Hamdi 2008] Hamdi, S.M.; Cariven, C.; Coronas, S.; Malet, N.; Chap, H.; Perret, B.; Salles, J.P.; Record, M. Potential role of phospholipase D2 in increasing interleukin-2 production by T-lymphocytes through activation of mitogen-activated protein kinases ERK1/ERK2 (2008), Biochim. Biophys. Acta, 1781, 263-269.
[Riebeling 2008] Riebeling, C.; Bourgoin, S.; Shields, D. Caspase cleavage of phospholipase D1 in vitro alters its regulation and reveals a novel property of the loop region (2008), Biochim. Biophys. Acta, 1781, 376-382.
[Rudge 2009] Rudge, S.A.; Wakelam, M.J. Inter-regulatory dynamics of phospholipase D and the actin cytoskeleton (2009), Biochim. Biophys. Acta, 1791, 856-861.
[Park 2009] Park, M.H.; Ahn, B.H.; Hong, Y.K.; Min, D.S. Overexpression of phospholipase D enhances matrix metalloproteinase-2 expression and glioma cell invasion via protein kinase C and protein kinase A/NF-kappaB/Sp1-mediated signaling pathways (2009), Carcinogenesis, 30, 356-365.
[Park 2010] Park, S.Y.; Cho, J.H.; Ma, W.; Choi, H.J.; Han, J.S. Phospholipase D2 acts as an important regulator in LPS-induced nitric oxide synthesis in Raw 264.7 cells (2010), Cell. Signal., 22, 619-628.
[Zeng 2009] Zeng, X.X.; Zheng, X.; Xiang, Y.; Cho, H.P.; Jessen, J.R.; Zhong, T.P.; Solnica-Krezel, L.; Brown, H.A. Phospholipase D1 is required for angiogenesis of intersegmental blood vessels in zebrafish (2009), Dev. Biol., 328, 363-376.
[Haga 2009] Haga, Y.; Miwa, N.; Jahangeer, S.; Okada, T.; Nakamura, S. CtBP1/BARS is an activator of phospholipase D1 necessary for agonist-induced macropinocytosis (2009), EMBO J., 28, 1197-1207.
[Driskell 2009] Driskell, L.O.; Yu, X.J.; Zhang, L.; Liu, Y.; Popov, V.L.; Walker, D.H.; Tucker, A.M.; Wood, D.O. Directed mutagenesis of the Rickettsia prowazekii pld gene encoding phospholipase D (2009), Infect. Immun., 77, 3244-3248.
[Jacobs 2010] Jacobs, A.C.; Hood, I.; Boyd, K.L.; Olson, P.D.; Morrison, J.M.; Carson, S.; Sayood, K.; Iwen, P.C.; Skaar, E.P.; Dunman, P.M. Inactivation of phospholipase D diminishes Acinetobacter baumannii pathogenesis (2010), Infect. Immun., 78, 1952-1962.
[Fang 2010] Fang, M.; Olivares-Navarrete, R.; Wieland, M.; Cochran, D.L.; Boyan, B.D.; Schwartz, Z. The role of phospholipase D in osteoblast response to titanium surface microstructure (2010), J. Biomed. Mater. Res. A, 93, 897-909.
[Koch 2009] Koch, T.; Seifert, A.; Wu, D.F.; Rankovic, M.; Kraus, J.; Boerner, C.; Brandenburg, L.O.; Schroeder, H.; Hoellt, V. mu-opioid receptor-stimulated synthesis of reactive oxygen species is mediated via phospholipase D2 (2009), J. Neurochem., 110, 1288-1296.
[Mor 2009] Mor, A.; Wynne, J.P.; Ahearn, I.M.; Dustin, M.L.; Du, G.; Philips, M.R. Phospholipase D1 regulates lymphocyte adhesion via upregulation of Rap1 at the plasma membrane (2009), Mol. Cell. Biol., 29, 3297-3306.
[Henkels 2010] Henkels, K.M.; Peng, H.J.; Frondorf, K.; Gomez-Cambronero, J. A comprehensive model that explains the regulation of phospholipase D2 activity by phosphorylation-dephosphorylation (2010), Mol. Cell. Biol., 30, 2251-2263.
[Yoon 2009] Yoon, S.H.; Min, d.o..S.; Bae, Y.S. Over-expression of phospholipase D isozymes down-regulates protein kinase CKII activity via proteasome-dependent CKIIbeta degradation in NIH3T3 cells (2009), Mol. Cells, 27, 299-305.
[Brandenburg 2009] Brandenburg, L.O.; Seyferth, S.; Wruck, C.J.; Koch, T.; Rosenstiel, P.; Lucius, R.; Pufe, T. Involvement of phospholipase D 1 and 2 in the subcellular localization and activity of formyl-peptide-receptors in the human colonic cell line HT29 (2009), Mol. Membr. Biol., 26, 371-383.
[Hong 2008b] Hong, Y.; Zheng, S.; Wang, X. Dual functions of phospholipase Dalpha1 in plant response to drought (2008), Mol. Plant, 1, 262-269.
[Hong 2009a] Hong, Y.; Zhang, W.; Wang, X. Phospholipase D and phosphatidic acid signalling in plant response to drought and salinity (2009), Plant Cell Environ., 33, 627-635.
[Hong 2009b] Hong, Y.; Devaiah, S.P.; Bahn, S.C.; Thamasandra, B.N.; Li, M.; Welti, R.; Wang, X. Phospholipase D epsilon and phosphatidic acid enhance Arabidopsis nitrogen signaling and growth (2009), Plant J., 58, 376-387.
[Pleskot 2010] Pleskot, R.; Potocky, M.; Pejchar, P.; Linek, J.; Bezvoda, R.; Martinec, J.; Valentova, O.; Novotna, Z.; Zarsky, V. Mutual regulation of plant phospholipase D and the actin cytoskeleton (2010), Plant J., 62, 494-507.
[Yamaguchi 2009] Yamaguchi, T.; Kuroda, M.; Yamakawa, H.; Ashizawa, T.; Hirayae, K.; Kurimoto, L.; Shinya, T.; Shibuya, N. Suppression of a phospholipase D gene, OsPLDbeta1, activates defense responses and increases disease resistance in rice (2009), Plant Physiol., 150, 308-319.
[Hong 2008c] Hong, Y.; Pan, X.; Welti, R.; Wang, X. The effect of phospholipase Dalpha3 on Arabidopsis response to hyperosmotic stress and glucose (2008), Plant Signal. Behav., 3, 1099-1100.
[Taniguchi 2010] Taniguchi, Y.Y.; Taniguchi, M.; Tsuge, T.; Oka, A.; Aoyama, T. Involvement of Arabidopsis thaliana phospholipase Dzeta2 in root hydrotropism through the suppression of root gravitropism (2010), Planta, 231, 491-497.
[Sun 2008] Sun, Y.; Fang, Y.; Yoon, M.S.; Zhang, C.; Roccio, M.; Zwartkruis, F.J.; Armstrong, M.; Brown, H.A.; Chen, J. Phospholipase D1 is an effector of Rheb in the mTOR pathway (2008), Proc. Natl. Acad. Sci. USA, 105, 8286-8291.
[Ray 2011] Ray, S.; Chen, Y.; Ayoung, J.; Hanna, R.; Brazill, D. Phospholipase D controls Dictyostelium development by regulating G protein signaling (2011), Cell. Signal., 23, 335-343.
[Ma 2010] Ma, W.N.; Park, S.Y.; Han, J.S. Role of phospholipase D1 in glucose-induced insulin secretion in pancreatic beta cells (2010), Exp. Mol. Med., 42, 456-464.
[Shen 2011] Shen, P.; Wang, R.; Jing, W.; Zhang, W. Rice phospholipase Dalpha is involved in salt tolerance by the mediation of H+-ATPase activity and transcription (2011), J. Integr. Plant Biol., 53, 289-299.
[Tiwari 2011] Tiwari, K.; Paliyath, G. Cloning, expression and functional characterization of the C2 domain from tomato phospholipase Dalpha (2011), Plant Physiol. Biochem., 49, 18-32.
[Liu 2014] Liu, Y.; Zhang, T.; Qiao, J.; Liu, X.; Bo, J.; Wang, J.; Lu, F. High-yield phosphatidylserine production via yeast surface display of phospholipase D from Streptomyces chromofuscus on Pichia pastoris (2014), J. Agric. Food Chem., 62, 5354-5360.
[Damnjanovic 2013] Damnjanovic, J.; Iwasaki, Y. Phospholipase D as a catalyst: application in phospholipid synthesis, molecular structure and protein engineering (2013), J. Biosci. Bioeng., 116, 271-280.
[Damnjanovic 2012] Damnjanovic, J.; Takahashi, R.; Suzuki, A.; Nakano, H.; Iwasaki, Y. Improving thermostability of phosphatidylinositol-synthesizing Streptomyces phospholipase D (2012), Protein Eng. Des. Sel., 25, 415-424.
[Rahier 2016] Rahier, R.; Noiriel, A.; Abousalham, A. Functional characterization of the N-terminal C2 domain from Arabidopsis thaliana phospholipase Dalpha and Dbeta (2016), BioMed Res. Int., 2016, 2721719 .